Target: K2P16.1
Class: voltage-gated ion channel
Family: Two-pore domain potassium channels  (K2P)
Genes: human KCNK16; mouse Kcnk16; rat Kcnk16

Ligands:
- Approved drug: NO (activator; human; PMID 11263999)
- Approved drug: isoflurane (activator; human; PMID 11263999)
- Approved drug: quinidine (channel blocker; human; PMID 11263999)
- Ba2+ (channel blocker; human; PMID 11263999)
- chloroform (channel blocker; human; PMID 11263999)